Complex: Importin complex, KPNA1 variant
Organism: Mus musculus
Complex Portal accession: CPX-1056
Also called: Karyopherin complex; IMA5-IMB1 complex; Importin complex alpha5-beta1
Assembly: Heterodimer

A nuclear import complex that functions as a nuclear import receptor for proteins containing a nuclear localisation signal (NLS). Subunit Kpna1 specifically and directly binds to substrates containing either a simple or bipartite NLS motif. Docking of the importin/substrate complex to the nuclear pore complex (NPC) is mediated by Kpnb1. Kpnb1 binds to nucleoporin FxFG repeats and the complex is subsequently translocated through the pore by an energy requiring, Ran-dependent mechanism. At the nucleoplasmic side of the NPC, Ran-GTP (P62827) binds to Kpnb1, the three components separate and Kpna1 and Kpnb1 are re-exported from the nucleus to the cytoplasm where GTP is hydrolysed. The directionality of nuclear import is thought to be conferred by an asymmetric distribution of the GTP- and GDP-bound forms of Ran between the cytoplasm and nucleus.

Properties: The N-terminal importin-beta-binding (IBB) domain of the alpha chain also contains the nuclear targeting signal. The beta chain interacts with Ran via its N-terminal HEAT domains and with the IBB domain of the alpha chain via its C-terminus. It probably binds the nuclear pore complex via several of its HEAT domains.

Gene Ontology: cytosol (GO:0005829); nucleoplasm (GO:0005654); protein import into nucleus (GO:0006606); nuclear import signal receptor activity (GO:0061608); NLS-dependent protein nuclear import complex (GO:0042564)

Components:
- Kpnb1 (Importin subunit beta-1, UniProt P70168), 1 copy
- Kpna1 (Importin subunit alpha-5, UniProt Q60960), 1 copy

Evidence: biological system reconstruction evidence based on orthology evidence used in manual assertion (ECO:0005544)
References: PMID 7892216, PMID 26173234, PMID 10523667